MNXR117532: 2-step phytoene desaturase (ambiguous)

Reaction: 15-cis-phytoene + 2 Acceptor = 2 a reduced two electron carrier + all-trans-zeta-carotene
Not balanced or not checked.
EC numbers: 1.3.99.29 (phytoene desaturase (zeta-carotene-forming))

The same reaction in each source database:
- MetaCyc RXN-12410: 15-cis-phytoene + 2 an oxidized electron carrier => all-trans-zeta-carotene + 2 a reduced two electron carrier
- ModelSEED rxn22876 (2-step phytoene desaturase (ambiguous); 15-cis-phytoene:acceptor oxidoreductase (zeta-carotene-forming); CrtIa; RXN-12410.c; phytoene desaturase (zeta-carotene-forming); two-step phytoene desaturase (ambiguous)): 15-cis-Phytoene + 2 Acceptor = zeta-Carotene + 2 Donor-H2
